# dATP:depurinated-DNA purinetransferase
KEGG reaction R03904

Equation
dATP + Depurinated DNA <=> Deoxyribose triphosphate + DNA adenine

Compounds
- dATP (C00131, C10H16N5O12P3)
- DNA adenine (C00821, C10H14N5O6P(C5H8O5PR)n(C5H8O5PR)n)
- Depurinated DNA (C02270, C5H11O7P(C5H8O5PR)n(C5H8O5PR)n)
- Deoxyribose triphosphate (C12347, C5H13O13P3)

Substrate-product pairs
- dATP / Deoxyribose triphosphate (RC01021)
- DNA adenine / Depurinated DNA (RC01021)

Enzymes
- dATP(dGTP)---DNA purinetransferase (EC 2.6.99.1)
